Reaction: H(+) (MNXM1) [side 1] + ADP (MNXM40333) [side 1] + tetracycline (MNXM97613) [side 2] + phosphate (MNXM9) [side 1] = ATP (MNXM3) [side 1] + tetracycline (MNXM97613) [side 1] + H2O (WATER) [side 1]
Mass and charge balanced. Transport between compartments.
Compounds:
- H(+) (MNXM1; mnx:PROTON), H, charge 1, SMILES [H+]
- ADP (MNXM40333; chebi:456216), C10H12N5O10P2, charge -3, SMILES NC1=NC=NC2=C1N=CN2[C@@H]1O[C@H](COP(=O)([O-])OP(=O)([O-])[O-])[C@@H](O)[C@H]1O
- tetracycline (MNXM97613; chebi:77932), C22H24N2O8, charge 0, SMILES C[NH+](C)[C@@H]1C([O-])=C(C(N)=O)C(=O)[C@@]2(O)C(O)=C3C(=O)C4=C(C=CC=C4O)[C@@](C)(O)[C@H]3C[C@@H]12
- phosphate (MNXM9; chebi:43474), HO4P, charge -2, SMILES [H]OP(=O)([O-])[O-]
- ATP (MNXM3; chebi:30616), C10H12N5O13P3, charge -4, SMILES NC1=NC=NC2=C1N=CN2[C@@H]1O[C@H](COP(=O)([O-])OP(=O)([O-])OP(=O)([O-])[O-])[C@@H](O)[C@H]1O
- H2O (WATER; mnx:WATER), H2O, charge 0, SMILES [H]O[H]

The same reaction in each source database:
- ModelSEED: H2O [inside] + ATP [inside] + Tetracycline [inside] = ADP [inside] + Phosphate [inside] + H+ [inside] + Tetracycline [outside]

Names: xenobiotic-transporting ATPase; 3.6.3.44-RXN.ce.metaexp.CPD0-1414_CPD0-1414; ATP phosphohydrolase (steroid-exporting); ATP phosphohydrolase (xenobiotic-exporting); MDR protein; Multidrug-resistance protein; P-glycoprotein; PDR protein; Xenobiotic-transporting ATPase; multidrug-resistance protein; pleiotropic-drug-resistance protein; steroid-transporting ATPase
EC numbers: 3.6.3.44 (Transferred entry: 7.6.2.2)
Source identifiers: ModelSEED rxn18876
MetaNetX MNXR175178
